MNXR168039: reaction in the MetaNetX namespace

Reaction: 1-O-hexadecyl-sn-glycero-3-phosphate + H(+) + acetate = 1-O-hexadecyl-2-acetyl-sn-glycero-3-phosphate + H2O
Mass and charge balanced.
Compounds:
- 1-O-hexadecyl-sn-glycero-3-phosphate (MNXM116015; chebi:77580), C19H39O6P, charge -2, SMILES CCCCCCCCCCCCCCCCOC[C@@H](O)COP(=O)([O-])[O-]
- H(+) (MNXM1; mnx:PROTON), H, charge 1, SMILES [H+]
- acetate (MNXM26; chebi:30089), C2H3O2, charge -1, SMILES CC(=O)[O-]
- 1-O-hexadecyl-2-acetyl-sn-glycero-3-phosphate (MNXM146050; chebi:78385), C21H41O7P, charge -2, SMILES CCCCCCCCCCCCCCCCOC[C@H](COP(=O)([O-])[O-])OC(C)=O
- H2O (WATER; mnx:WATER), H2O, charge 0, SMILES [H]O[H]

The same reaction in each source database:
- Rhea 41704: 1-O-hexadecyl-2-acetyl-sn-glycero-3-phosphate + H2O = 1-O-hexadecyl-sn-glycero-3-phosphate + acetate + H(+)
